ZNF410: innate immunity interactions
Curated in InnateDB. Organism: Homo sapiens.

APP interacts with ZNF410 (physical association). protein array, PMID 21832049
ZNF410 interacts with EGR1 (physical association; ZNF410 dna). chromatin immunoprecipitation assay, prostate cancer cell line, PMID 19032775